ISCU (Homo sapiens): relations recorded in PhosphoSitePlus

ISCU has its phosphorylation controlled by MTOR [PMID 19413330, 19664994, 19690332, 20068231, 20363803, 20393185 and 21 more].